EC 2.5.1.21: squalene synthase

Other names: farnesyl-diphosphate farnesyltransferase; farnesyltransferase; presqualene-diphosphate synthase; presqualene synthase; squalene synthetase
Class: Transferases (EC 2.-.-.-) > Transferring alkyl or aryl groups, other than methyl groups (EC 2.5.-.-) > Transferring alkyl or aryl groups, other than methyl groups (EC 2.5.1.-)
Reaction catalysed:
- 2 (2E,6E)-farnesyl diphosphate + NADPH + H(+) = squalene + 2 diphosphate + NADP(+)
- 2 (2E,6E)-farnesyl diphosphate + NADH + H(+) = squalene + 2 diphosphate + NAD(+)
Rhea reactions: 2 (2E,6E)-farnesyl diphosphate + NADPH + H(+) = squalene + 2 diphosphate + NADP(+) (RHEA:32295); 2 (2E,6E)-farnesyl diphosphate + NADH + H(+) = squalene + 2 diphosphate + NAD(+) (RHEA:32299)
Comments:
- This microsomal enzyme catalyzes the first committed step in the biosynthesis of sterols.
- In the absence of NAD(P)H, presqualene diphosphate (PSPP) is accumulated.
- When NAD(P)H is present, presqualene diphosphate does not dissociate from the enzyme during the synthesis of squalene from farnesyl diphosphate (FPP).
- High concentrations of FPP inhibit the production of squalene but not of PSPP.
Cofactors recorded on its proteins: Mg(2+) (35), Mn(2+) (9)
Pathways recorded on its proteins:
- Terpene metabolism; lanosterol biosynthesis; lanosterol from farnesyl diphosphate (30)
- Steroid metabolism; ergosterol biosynthesis (3)

Swiss-Prot proteins (35 in 26 organisms):
- Arabidopsis thaliana (Mouse-ear cress): SQS1 (P53799)
- Aspergillus fumigatus (strain ATCC MYA-4609 / CBS 101355 / FGSC A1100 / Af293) (Neosartorya fumigata): erg9 (Q4WAG4)
- Bos taurus (Bovine): FDFT1 (Q32KR6)
- Botryococcus braunii (Green alga): BSS (Q9SDW9), LOS (A0A142ZC57), LSS (A0A144YEA5)
- Candida albicans (Yeast): ERG9 (P78589)
- Candida albicans (strain SC5314 / ATCC MYA-2876) (Yeast): ERG9 (A0A1D8PI71)
- Candida glabrata (strain ATCC 2001 / BCRC 20586 / JCM 3761 / NBRC 0622 / NRRL Y-65 / CBS 138) (Yeast) (Nakaseomyces glabratus): ERG9 (Q9HGZ6)
- Cochliobolus lunatus (Filamentous fungus) (Curvularia lunata): clz20 (A0A345BJQ0)
- Dictyostelium discoideum (Social amoeba): fdfT (Q54DR1)
- Eremothecium gossypii (strain ATCC 10895 / CBS 109.51 / FGSC 9923 / NRRL Y-1056) (Yeast) (Ashbya gossypii): ERG9 (Q752X9)
- Ganoderma lucidum (Ling zhi medicinal fungus) (Bracket fungus): SQS (A0SJQ5)
- Gibberella zeae (strain ATCC MYA-4620 / CBS 123657 / FGSC 9075 / NRRL 31084 / PH-1) (Wheat head blight fungus) (Fusarium graminearum): ERG9 (V6RPN0)
- Homo sapiens (Human): FDFT1 (P37268)
- Mus musculus (Mouse): Fdft1 (P53798)
- Mycosarcoma maydis (Corn smut fungus) (Ustilago maydis): ERG9 (Q92459)
- Neurospora crassa (strain ATCC 24698 / 74-OR23-1A / CBS 708.71 / DSM 1257 / FGSC 987): erg-6 (Q7S4Z6)
- Nicotiana benthamiana: P53800
- Panax ginseng (Korean ginseng): SS10 (A0A1P7Y0A2), SS11 (A0A1P7Y0D4), SS12 (A0A1P7Y0A8), SS13 (A0A1P7Y0D0), SS1 (O48666), SS2 (C9E894), SS3 (D2K762), SS8 (A0A1P7Y0C9)
- Phoma sp. (strain ATCC 20986 / MF5453): R6 (A0A3G1DJL2)
- Pongo abelii (Sumatran orangutan) (Pongo pygmaeus abelii): FDFT1 (Q5R6U3)
- Rattus norvegicus (Rat): Fdft1 (Q02769)
- Saccharomyces cerevisiae (strain ATCC 204508 / S288c) (Baker's yeast): ERG9 (P29704)
- Schizosaccharomyces pombe (strain 972 / ATCC 24843) (Fission yeast): erg9 (P36596)
- Solanum lycopersicum (Tomato) (Lycopersicon esculentum): SS (D0VFU8)
- Williopsis jadinii (Torula yeast) (Cyberlindnera jadinii): ERG9 (O74165)
- Yarrowia lipolytica (strain CLIB 122 / E 150) (Yeast) (Candida lipolytica): SQS1 (Q9Y753)
